Ortholog: transmembrane protein 181
KEGG ortholog K28435
Symbol: TMEM181

Functional classification
* KEGG Orthology (KO) > Brite Hierarchies > Protein families: genetic information processing > Membrane trafficking
* Membrane trafficking > Endosome - Golgi transport > Others > Others

Genes in model organisms
* Homo sapiens (human): TMEM181
* Mus musculus (house mouse): Tmem181a
* Drosophila melanogaster (fruit fly): CG13409
* Rattus norvegicus (rat): Tmem181
* Danio rerio (zebrafish): tmem181

Cross-references
* TC: 8.A.56.1.3 8.A.56.1.4 8.A.56.1.5 8.A.56.1.6

References
* Zhang J et al. TMEM181: a key mediator of cytolethal distending toxin required for Wnt signaling activity. J Genet Genomics 50:54-57 (2023) PMID:35577237
* Carette JE et al. Haploid genetic screens in human cells identify host factors used by pathogens. Science 326:1231-5 (2009) PMID:19965467
